Complement pathway
Modulation of the maternal immune system by the pre-implantation embryo. Caroline G Walker, et al. BMC Genomics. 2010;11:474-474. PMC3091670, F3

Complement pathway. Genes up-regulated in pregnant dairy cows are shaded red. The complement system is part of the innate immune response and can be activated in three ways: classical pathway, alternative pathway and lectin pathway, all of which converge at the level of C3 convertase. The Classical pathway begins with activation of the C1 complex (6xC1q, 2xC1r and 2xC1s) through the binding of C1q to antigen bound antibodies (IgG or IgM) or directly to the surface of a pathogen. Binding causes a conformational change in C1q which leads to activation of C1r and C1s (serine proteases), this leads to cleavage of C4 and C2. The cleavage products of C4 and C2 form C3 convertase cleaves C3, leading to the formation of C5 convertase that cleaves C5 and results in formation of the membrane attack complex[].

Automatic matches of the figure's words to Homo sapiens gene names (unchecked): MASP2, MASP1, C1S, C2, C4B, C6, C7, CD59, CR2, CR1
